SynGO synapse annotation of Pcdh10
GO-CAM causal activity model. Organism: Mus musculus.
Rationale: "We also determined whether Pcdh10 is present in dendritic spines and localized to excitatory synapses by performing immunohistochemistry for Pcdh10 and the postsynaptic excitatory synapse marker, PSD-95 in dissociated hippocampal neurons that were transfected with GFP to visualize dendritic spines. We observed that Pcdh10 was present in dendritic spines where PSD-95 was also enriched (Figure 1H). To validate the specificity of the antibody used for immunohistochemistry, we performed staining on hippocampal neurons transfected with two independent shRNAs against Pcdh10 (Figure S1C). The results showed similar knock-down efficiency (>50%) by shRNAs as observed with Western blot (Figures 3F and S3B), validating the fluorescence signal of Pcdh10 seen in Fig. 1H. Therefore, Pcdh10 is present in spines at the site of excitatory synapses and may function in MEF2 regulation of excitatory synapse number." Based on the known transmembrane topology of this protein, "integral component of ... membrane" term was selected.. Experimental description: Results, Figure 1 legend: "Immunohistochemistry of Pcdh10 and PSD-95 from dissociated hippocampal neurons of WT or Fmr1 KO mice"
Gene products: Pcdh10

Annotated activities:
1. activity of Pcdh10 [cell-based assay, confocal microscopy, immunodetection assay: PMID 23260144]
   occurs in: postsynaptic membrane (part of glutamatergic synapse (part of hippocampal formation)) [PMID 23260144]